Curated chemical-gene interactions, Comparative Toxicogenomics Database (part 2 of 5)
Organism: Homo sapiens

- [perfluorooctane sulfonic acid co-treated with the compound co-treated with perfluoro-n-nonanoic acid co-treated with perfluorohexanesulfonic acid] results in increased expression of CCL20 mRNA (PMID 38117326)
- [Plasticizers co-treated with Cosmetics co-treated with Flame Retardants co-treated with the compound co-treated with Phytoestrogens] results in decreased expression of CCN5 mRNA (PMID 33325755)
- the compound results in increased expression of and affects the localization of CCND1 protein (PMID 32700164)
- [Plasticizers co-treated with Cosmetics co-treated with Flame Retardants co-treated with the compound co-treated with Phytoestrogens] results in increased expression of CD55 mRNA (PMID 33325755)
- [Plasticizers co-treated with Cosmetics co-treated with Flame Retardants co-treated with the compound co-treated with Phytoestrogens] results in decreased expression of CDCA5 mRNA (PMID 33325755)
- [MK-886 binds to and results in decreased activity of PPARA protein] inhibits the reaction [the compound results in decreased expression of CDH1 protein] (PMID 23978332)
- the compound inhibits the reaction [Calcitriol results in increased expression of CDKN1A mRNA] (PMID 33033332)
- [Plasticizers co-treated with Cosmetics co-treated with Flame Retardants co-treated with the compound co-treated with Phytoestrogens] results in decreased expression of CDV3 mRNA (PMID 33325755)
- [Plasticizers co-treated with Cosmetics co-treated with Flame Retardants co-treated with the compound co-treated with Phytoestrogens] results in increased expression of CERS4 mRNA (PMID 33325755)
- [the compound co-treated with perfluorooctane sulfonic acid co-treated with perfluorohexanesulfonic acid] results in decreased expression of CLEC18A mRNA (PMID 38603627)
- [perfluorooctane sulfonic acid co-treated with the compound co-treated with perfluorohexanesulfonic acid] results in increased expression of CPT1A mRNA (PMID 38117326)
- [perfluorooctane sulfonic acid co-treated with the compound co-treated with perfluoro-n-nonanoic acid co-treated with perfluorohexanesulfonic acid] results in increased expression of CPT1A mRNA (PMID 38117326)
- [Plasticizers co-treated with Cosmetics co-treated with Flame Retardants co-treated with the compound co-treated with Phytoestrogens] results in decreased expression of CRABP1 mRNA (PMID 33325755)
- [the compound co-treated with perfluorooctane sulfonic acid co-treated with perfluorohexanesulfonic acid] results in decreased expression of CRYBB3 mRNA (PMID 38603627)
- [Plasticizers co-treated with Cosmetics co-treated with Flame Retardants co-treated with the compound co-treated with Phytoestrogens] results in increased expression of CSTA mRNA (PMID 33325755)
- [the compound co-treated with perfluorooctane sulfonic acid co-treated with perfluorohexanesulfonic acid] results in increased expression of CT70 mRNA (PMID 38603627)
- [MK-886 binds to and results in decreased activity of PPARA protein] inhibits the reaction [the compound results in decreased expression of CTNNB1 protein] (PMID 23978332)
- [Plasticizers co-treated with Cosmetics co-treated with Flame Retardants co-treated with the compound co-treated with Phytoestrogens] results in decreased expression of CTSD mRNA (PMID 33325755)
- [Plasticizers co-treated with Cosmetics co-treated with Flame Retardants co-treated with the compound co-treated with Phytoestrogens] results in increased expression of CTSH mRNA (PMID 33325755)
- [Plasticizers co-treated with Cosmetics co-treated with Flame Retardants co-treated with the compound co-treated with Phytoestrogens] results in decreased expression of CXCL12 mRNA (PMID 33325755)
- the compound inhibits the reaction [Lipopolysaccharides results in increased expression of CXCL8 mRNA] (PMID 21075133)
- the compound inhibits the reaction [Lipopolysaccharides results in increased secretion of CXCL8 protein] (PMID 21075133)
- PPARA protein affects the reaction [the compound inhibits the reaction [Lipopolysaccharides results in increased secretion of CXCL8 protein]] (PMID 21075133)
- [the compound co-treated with perfluorooctane sulfonic acid co-treated with perfluorohexanesulfonic acid] results in decreased expression of CXCL9 mRNA (PMID 38603627)
- [the compound co-treated with perfluorooctane sulfonic acid co-treated with perfluorohexanesulfonic acid] promotes the reaction [FSHB protein results in increased expression of CYP19A1 protein] (PMID 38603627)
- the compound inhibits the reaction [Calcitriol results in increased expression of CYP24A1 mRNA] (PMID 33033332)
- [perfluorooctane sulfonic acid co-treated with the compound co-treated with perfluorohexanesulfonic acid] results in increased expression of CYP2B6 mRNA (PMID 38117326)
- [perfluorooctane sulfonic acid co-treated with the compound co-treated with perfluoro-n-nonanoic acid co-treated with perfluorohexanesulfonic acid] results in increased expression of CYP2B6 mRNA (PMID 38117326)
- [perfluorooctane sulfonic acid co-treated with the compound co-treated with perfluorohexanesulfonic acid] results in increased expression of CYP3A4 mRNA (PMID 38117326)
- [perfluorooctane sulfonic acid co-treated with the compound co-treated with perfluoro-n-nonanoic acid co-treated with perfluorohexanesulfonic acid] results in increased expression of CYP3A4 mRNA (PMID 38117326)
- [the compound binds to CYP3A7 protein] which results in decreased activity of CYP3A7 protein (PMID 36638633)
- PPARA affects the reaction [the compound results in increased expression of CYP4A10 mRNA] (PMID 19751795)
- PPARA affects the reaction [the compound results in increased expression of CYP4A10 protein] (PMID 19751795)
- [perfluorooctane sulfonic acid co-treated with the compound co-treated with perfluoro-n-nonanoic acid co-treated with perfluorohexanesulfonic acid] results in decreased expression of CYP7A1 mRNA (PMID 38117326)
- [Plasticizers co-treated with Cosmetics co-treated with Flame Retardants co-treated with the compound co-treated with Phytoestrogens] results in increased expression of DAB2 mRNA (PMID 33325755)
- [Plasticizers co-treated with Cosmetics co-treated with Flame Retardants co-treated with the compound co-treated with Phytoestrogens] results in decreased expression of DARS2 mRNA (PMID 33325755)
- [bisphenol S co-treated with the compound] results in increased expression of DNMT3A mRNA (PMID 37834465)
- [Plasticizers co-treated with Cosmetics co-treated with Flame Retardants co-treated with the compound co-treated with Phytoestrogens] results in decreased expression of DPYSL4 mRNA (PMID 33325755)
- [the compound co-treated with perfluorooctane sulfonic acid co-treated with perfluorohexanesulfonic acid] results in decreased expression of DRC5 mRNA (PMID 38603627)
- [Plasticizers co-treated with Cosmetics co-treated with Flame Retardants co-treated with the compound co-treated with Phytoestrogens] results in increased expression of EFEMP1 mRNA (PMID 33325755)
- PPARA inhibits the reaction [the compound results in increased expression of EHHADH mRNA] (PMID 19751795)
- PPARA inhibits the reaction [the compound results in increased expression of EHHADH protein] (PMID 19751795)
- [the compound co-treated with perfluorobutyric acid co-treated with perfluorotetradecanoic acid] results in increased expression of EIF4EBP1 protein (PMID 37806615)
- [bisphenol A co-treated with methylparaben co-treated with the compound] results in increased expression of and results in increased phosphorylation of ESR1 protein (PMID 29846718)
- ESR1 protein affects the reaction [[Hydrocarbons, Chlorinated co-treated with the compound co-treated with perfluorooctane sulfonic acid co-treated with 2,4,5,2',4',5'-hexachlorobiphenyl co-treated with Hexachlorobenzene] results in increased secretion of IGF1 protein] (PMID 31923581)
- the compound binds to and results in increased activity of ESR1 protein (PMID 21163906, 33049310)
- [bisphenol A co-treated with methylparaben co-treated with the compound] results in decreased expression of ESR2 protein (PMID 29846718)
- the compound binds to and results in increased activity of ESR2 protein (PMID 33049310)
- the compound promotes the reaction [Estradiol results in increased activity of ESR2 protein] (PMID 29601859)
- the compound inhibits the reaction [PPARD protein inhibits the reaction [PPARA protein results in increased expression of FA2H mRNA]] (PMID 35370244)
- [perfluorooctane sulfonic acid co-treated with the compound co-treated with perfluorohexanesulfonic acid] results in increased expression of FABP1 mRNA (PMID 38117326)
- [perfluorooctane sulfonic acid co-treated with the compound co-treated with perfluoro-n-nonanoic acid co-treated with perfluorohexanesulfonic acid] affects the expression of FABP1 mRNA (PMID 38117326)
- [Plasticizers co-treated with Cosmetics co-treated with Flame Retardants co-treated with the compound co-treated with Phytoestrogens] results in increased expression of FAM210B mRNA (PMID 33325755)
- [the compound co-treated with perfluorobutyric acid co-treated with perfluorotetradecanoic acid] results in decreased expression of FASN protein (PMID 37806615)
- [the compound co-treated with perfluorooctane sulfonic acid co-treated with perfluorohexanesulfonic acid] results in decreased expression of FBN3 mRNA (PMID 38603627)
- [the compound co-treated with perfluorooctane sulfonic acid co-treated with perfluorohexanesulfonic acid] results in increased expression of FGF20 mRNA (PMID 38603627)
- [Plasticizers co-treated with Cosmetics co-treated with Flame Retardants co-treated with the compound co-treated with Phytoestrogens] results in decreased expression of FGFRL1 mRNA (PMID 33325755)
- [Plasticizers co-treated with Cosmetics co-treated with Flame Retardants co-treated with the compound co-treated with Phytoestrogens] results in decreased expression of FKBP4 mRNA (PMID 33325755)
- [Plasticizers co-treated with Cosmetics co-treated with Flame Retardants co-treated with the compound co-treated with Phytoestrogens] results in decreased expression of FKBP5 mRNA (PMID 33325755)
- [Plasticizers co-treated with Cosmetics co-treated with Flame Retardants co-treated with the compound co-treated with Phytoestrogens] results in increased expression of FOXD3-AS1 mRNA (PMID 33325755)
- the compound inhibits the reaction [Progesterone affects the expression of G0S2 mRNA] (PMID 31896193)
- Progesterone inhibits the reaction [the compound inhibits the reaction [Progesterone affects the expression of G0S2 mRNA]] (PMID 31896193)
- [Plasticizers co-treated with Cosmetics co-treated with Flame Retardants co-treated with the compound co-treated with Phytoestrogens] results in decreased expression of GAL mRNA (PMID 33325755)
- [Plasticizers co-treated with Cosmetics co-treated with Flame Retardants co-treated with the compound co-treated with Phytoestrogens] results in increased expression of GDPD3 mRNA (PMID 33325755)
- [Plasticizers co-treated with Cosmetics co-treated with Flame Retardants co-treated with the compound co-treated with Phytoestrogens] results in increased expression of H1-2 mRNA (PMID 33325755)
- [Plasticizers co-treated with Cosmetics co-treated with Flame Retardants co-treated with the compound co-treated with Phytoestrogens] results in decreased expression of H19 mRNA (PMID 33325755)
- [the compound co-treated with perfluorooctane sulfonic acid co-treated with perfluorohexanesulfonic acid] results in decreased expression of H3-4 mRNA (PMID 38603627)
- [the compound co-treated with perfluorooctane sulfonic acid co-treated with perfluorohexanesulfonic acid] results in decreased expression of H4C12 mRNA (PMID 38603627)
- [perfluorooctane sulfonic acid co-treated with the compound co-treated with perfluoro-n-nonanoic acid co-treated with perfluorohexanesulfonic acid] results in decreased expression of HMGCR mRNA (PMID 38117326)
- [perfluorooctane sulfonic acid co-treated with the compound co-treated with perfluorohexanesulfonic acid] results in increased expression of HMGCS2 mRNA (PMID 38117326)
- [perfluorooctane sulfonic acid co-treated with the compound co-treated with perfluoro-n-nonanoic acid co-treated with perfluorohexanesulfonic acid] affects the expression of HMGCS2 mRNA (PMID 38117326)
- [the compound results in decreased activity of HNF4A protein] which results in decreased expression of HNF1A mRNA (PMID 22609092)
- [the compound co-treated with perfluorooctane sulfonic acid co-treated with perfluorohexanesulfonic acid] results in increased expression of HNRNPCL4 mRNA (PMID 38603627)
- [the compound co-treated with perfluorooctane sulfonic acid co-treated with Dichlorodiphenyl Dichloroethylene co-treated with 2,4,5,2',4',5'-hexachlorobiphenyl co-treated with Hexachlorobenzene] results in increased expression of HSD3B1 mRNA (PMID 34311058)
- [the compound co-treated with perfluorooctane sulfonic acid co-treated with Dichlorodiphenyl Dichloroethylene co-treated with 2,4,5,2',4',5'-hexachlorobiphenyl co-treated with Hexachlorobenzene] results in increased expression of HSD3B1 protein (PMID 34311058)
- STF-31 inhibits the reaction [[the compound co-treated with perfluorooctane sulfonic acid co-treated with Dichlorodiphenyl Dichloroethylene co-treated with 2,4,5,2',4',5'-hexachlorobiphenyl co-treated with Hexachlorobenzene] results in increased expression of HSD3B1 protein] (PMID 34311058)
- 1,3-bis(4-hydroxyphenyl)-4-methyl-5-(4-(2-piperidinylethoxy)phenol)-1H-pyrazole inhibits the reaction [[Hydrocarbons, Chlorinated co-treated with the compound co-treated with perfluorooctane sulfonic acid co-treated with 2,4,5,2',4',5'-hexachlorobiphenyl co-treated with Hexachlorobenzene] results in increased expression of IGF1 mRNA] (PMID 31923581)
- 1,3-bis(4-hydroxyphenyl)-4-methyl-5-(4-(2-piperidinylethoxy)phenol)-1H-pyrazole inhibits the reaction [[Hydrocarbons, Chlorinated co-treated with the compound co-treated with perfluorooctane sulfonic acid co-treated with 2,4,5,2',4',5'-hexachlorobiphenyl co-treated with Hexachlorobenzene] results in increased secretion of IGF1 protein] (PMID 31923581)
- [Hydrocarbons, Chlorinated co-treated with the compound co-treated with perfluorooctane sulfonic acid co-treated with 2,4,5,2',4',5'-hexachlorobiphenyl co-treated with Hexachlorobenzene] results in increased expression of and results in increased secretion of IGF1 protein (PMID 31923581)
- [Hydrocarbons, Chlorinated co-treated with the compound co-treated with perfluorooctane sulfonic acid co-treated with 2,4,5,2',4',5'-hexachlorobiphenyl co-treated with Hexachlorobenzene] results in increased expression of IGF1 mRNA (PMID 31923581)
- [the compound co-treated with perfluorooctane sulfonic acid co-treated with Dichlorodiphenyl Dichloroethylene co-treated with 2,4,5,2',4',5'-hexachlorobiphenyl co-treated with Hexachlorobenzene] results in increased phosphorylation of IGF1R protein (PMID 33571556)
- [Hydrocarbons, Chlorinated co-treated with the compound co-treated with perfluorooctane sulfonic acid co-treated with 2,4,5,2',4',5'-hexachlorobiphenyl co-treated with Hexachlorobenzene] affects the expression of IGFBP2 mRNA (PMID 31923581)
- [Hydrocarbons, Chlorinated co-treated with the compound co-treated with perfluorooctane sulfonic acid co-treated with 2,4,5,2',4',5'-hexachlorobiphenyl co-treated with Hexachlorobenzene] affects the expression of IGFBP3 mRNA (PMID 31923581)
- [Plasticizers co-treated with Cosmetics co-treated with Flame Retardants co-treated with the compound co-treated with Phytoestrogens] results in decreased expression of IGFBP4 mRNA (PMID 33325755)
- [Plasticizers co-treated with Cosmetics co-treated with Flame Retardants co-treated with the compound co-treated with Phytoestrogens] results in decreased expression of IGSF1 mRNA (PMID 33325755)
- [the compound co-treated with perfluorooctane sulfonic acid co-treated with perfluorohexanesulfonic acid] results in increased expression of IL17B mRNA (PMID 38603627)
- [Water Pollutants, Chemical results in increased abundance of the compound] which results in decreased secretion of IL1B protein (PMID 35065522)
- [Plasticizers co-treated with Cosmetics co-treated with Flame Retardants co-treated with the compound co-treated with Phytoestrogens] results in increased expression of IL1R1 mRNA (PMID 33325755)
- [Plasticizers co-treated with Cosmetics co-treated with Flame Retardants co-treated with the compound co-treated with Phytoestrogens] results in decreased expression of IL27RA mRNA (PMID 33325755)
- the compound inhibits the reaction [Glucose results in increased secretion of INS protein] (PMID 35563431)
- [Plasticizers co-treated with Cosmetics co-treated with Flame Retardants co-treated with the compound co-treated with Phytoestrogens] results in decreased expression of ISG20 mRNA (PMID 33325755)
- [Plasticizers co-treated with Cosmetics co-treated with Flame Retardants co-treated with the compound co-treated with Phytoestrogens] results in decreased expression of ITGA5 mRNA (PMID 33325755)
- the compound inhibits the reaction [Progesterone affects the expression of ITGB8 mRNA] (PMID 31896193)
- Progesterone inhibits the reaction [the compound inhibits the reaction [Progesterone affects the expression of ITGB8 mRNA]] (PMID 31896193)
- [Plasticizers co-treated with Cosmetics co-treated with Flame Retardants co-treated with the compound co-treated with Phytoestrogens] results in decreased expression of KCNK6 mRNA (PMID 33325755)
- [the compound co-treated with perfluorooctane sulfonic acid co-treated with perfluorohexanesulfonic acid] results in increased expression of KCNK7 mRNA (PMID 38603627)
- [bisphenol A co-treated with the compound co-treated with bisphenol S co-treated with perfluorooctane sulfonic acid] results in increased expression of KLF4 mRNA (PMID 37834465)
- [bisphenol A co-treated with the compound] results in increased expression of KLF4 mRNA (PMID 37834465)
- [bisphenol S co-treated with the compound] results in increased expression of KLF4 mRNA (PMID 37834465)
- the compound inhibits the reaction [Progesterone affects the expression of KLF5 mRNA] (PMID 31896193)
- Progesterone inhibits the reaction [the compound inhibits the reaction [Progesterone affects the expression of KLF5 mRNA]] (PMID 31896193)
- [Plasticizers co-treated with Cosmetics co-treated with Flame Retardants co-treated with the compound co-treated with Phytoestrogens] results in increased expression of LIMA1 mRNA (PMID 33325755)
- [Plasticizers co-treated with Cosmetics co-treated with Flame Retardants co-treated with the compound co-treated with Phytoestrogens] results in decreased expression of LINC00052 mRNA (PMID 33325755)
- [Plasticizers co-treated with Cosmetics co-treated with Flame Retardants co-treated with the compound co-treated with Phytoestrogens] results in increased expression of LINC01213 mRNA (PMID 33325755)
- [the compound co-treated with perfluorooctane sulfonic acid co-treated with perfluorohexanesulfonic acid] results in decreased expression of LMNTD1 mRNA (PMID 38603627)
- [the compound co-treated with perfluorobutyric acid co-treated with perfluorotetradecanoic acid] results in increased expression of MAP1LC3B protein (PMID 37806615)
- the compound promotes the reaction [Estradiol results in increased phosphorylation of MAPK1 protein] (PMID 26234195)
- the compound promotes the reaction [Estradiol results in increased phosphorylation of MAPK3 protein] (PMID 26234195)
- [the compound co-treated with perfluorooctane sulfonic acid co-treated with perfluorohexanesulfonic acid] results in decreased expression of MCHR1 mRNA (PMID 38603627)
- [Plasticizers co-treated with Cosmetics co-treated with Flame Retardants co-treated with the compound co-treated with Phytoestrogens] results in decreased expression of ME1 mRNA (PMID 33325755)
- [Plasticizers co-treated with Cosmetics co-treated with Flame Retardants co-treated with the compound co-treated with Phytoestrogens] results in increased expression of MIPEP mRNA (PMID 33325755)
- [the compound co-treated with perfluorooctane sulfonic acid co-treated with perfluorohexanesulfonic acid] results in increased expression of MKI67 protein (PMID 38603627)
- 4-methyl-N1-(3-phenylpropyl)benzene-1,2-diamine inhibits the reaction [the compound results in increased expression of and results in increased activity of MMP2 protein] (PMID 24960061)
- 4-methyl-N1-(3-phenylpropyl)benzene-1,2-diamine inhibits the reaction [the compound results in increased expression of MMP2 mRNA] (PMID 24960061, 29753068)
- 4-methyl-N1-(3-phenylpropyl)benzene-1,2-diamine inhibits the reaction [the compound results in increased expression of MMP2 protein] (PMID 29753068)
- [the compound co-treated with perfluorooctane sulfonic acid co-treated with Dichlorodiphenyl Dichloroethylene co-treated with 2,4,5,2',4',5'-hexachlorobiphenyl co-treated with Hexachlorobenzene] results in increased expression of and results in increased activity of MMP2 protein (PMID 33571556)
- [the compound co-treated with perfluorooctane sulfonic acid co-treated with Dichlorodiphenyl Dichloroethylene co-treated with 2,4,5,2',4',5'-hexachlorobiphenyl co-treated with Hexachlorobenzene] results in increased expression of MMP2 mRNA (PMID 33571556)
- the compound results in increased expression of and results in increased activity of MMP2 protein (PMID 24960061)
- picropodophyllin inhibits the reaction [[the compound co-treated with perfluorooctane sulfonic acid co-treated with Dichlorodiphenyl Dichloroethylene co-treated with 2,4,5,2',4',5'-hexachlorobiphenyl co-treated with Hexachlorobenzene] results in increased activity of MMP2 protein] (PMID 33571556)
- U 0126 inhibits the reaction [the compound results in increased expression of MMP2 mRNA] (PMID 29753068)
- U 0126 inhibits the reaction [the compound results in increased expression of MMP2 protein] (PMID 29753068)
- [the compound co-treated with perfluorooctane sulfonic acid co-treated with perfluorohexanesulfonic acid] results in increased expression of MMP7 mRNA (PMID 38603627)
- 4-methyl-N1-(3-phenylpropyl)benzene-1,2-diamine inhibits the reaction [the compound results in increased expression of and results in increased activity of MMP9 protein] (PMID 24960061)
- 4-methyl-N1-(3-phenylpropyl)benzene-1,2-diamine inhibits the reaction [the compound results in increased expression of MMP9 mRNA] (PMID 24960061, 29753068)
- 4-methyl-N1-(3-phenylpropyl)benzene-1,2-diamine inhibits the reaction [the compound results in increased expression of MMP9 protein] (PMID 29753068)
- the compound inhibits the reaction [Lipopolysaccharides results in increased secretion of MMP9 protein] (PMID 21075133)
- the compound results in increased expression of and results in increased activity of MMP9 protein (PMID 24960061)
- PPARA protein affects the reaction [the compound inhibits the reaction [Lipopolysaccharides results in increased secretion of MMP9 protein]] (PMID 21075133)
- U 0126 inhibits the reaction [the compound results in increased expression of MMP9 mRNA] (PMID 29753068)
- U 0126 inhibits the reaction [the compound results in increased expression of MMP9 protein] (PMID 29753068)
- [Plasticizers co-treated with Cosmetics co-treated with Flame Retardants co-treated with the compound co-treated with Phytoestrogens] results in increased expression of MYO1B mRNA (PMID 33325755)
- [bisphenol A co-treated with the compound co-treated with bisphenol S co-treated with perfluorooctane sulfonic acid] results in decreased expression of NANOG mRNA (PMID 37834465)
- [the compound co-treated with perfluorooctane sulfonic acid co-treated with perfluorohexanesulfonic acid] results in decreased expression of NOX4 mRNA (PMID 38603627)
- [perfluoro-n-nonanoic acid co-treated with the compound] results in increased activity of NR1I2 protein (PMID 28115241)
- [perfluorooctane sulfonic acid co-treated with the compound] results in increased activity of NR1I2 protein (PMID 28115241)
- the compound binds to and results in increased activity of NR1I2 protein (PMID 33049310)
- [Plasticizers co-treated with Cosmetics co-treated with Flame Retardants co-treated with the compound co-treated with Phytoestrogens] results in decreased expression of NRGN mRNA (PMID 33325755)
- [Plasticizers co-treated with Cosmetics co-treated with Flame Retardants co-treated with the compound co-treated with Phytoestrogens] results in decreased expression of NUDC mRNA (PMID 33325755)
- [Plasticizers co-treated with Cosmetics co-treated with Flame Retardants co-treated with the compound co-treated with Phytoestrogens] results in decreased expression of OLFM1 mRNA (PMID 33325755)
- [the compound co-treated with perfluorooctane sulfonic acid co-treated with perfluorohexanesulfonic acid] results in increased expression of OPN5 mRNA (PMID 38603627)
- [Plasticizers co-treated with Cosmetics co-treated with Flame Retardants co-treated with the compound co-treated with Phytoestrogens] results in decreased expression of ORC1 mRNA (PMID 33325755)
- [bisphenol A co-treated with the compound] results in increased expression of OVOL1 mRNA (PMID 37834465)
- [perfluorooctane sulfonic acid co-treated with the compound co-treated with perfluorohexanesulfonic acid] results in increased expression of PDK4 mRNA (PMID 38117326)
- [perfluorooctane sulfonic acid co-treated with the compound co-treated with perfluoro-n-nonanoic acid co-treated with perfluorohexanesulfonic acid] affects the expression of PDK4 mRNA (PMID 38117326)
- [Plasticizers co-treated with Cosmetics co-treated with Flame Retardants co-treated with the compound co-treated with Phytoestrogens] results in decreased expression of PDZK1 mRNA (PMID 33325755)
- [Plasticizers co-treated with Cosmetics co-treated with Flame Retardants co-treated with the compound co-treated with Phytoestrogens] results in decreased expression of PGR mRNA (PMID 33325755)
- the compound inhibits the reaction [Vincristine results in decreased phosphorylation of PIK3R1 protein] (PMID 36181250)
- [perfluorooctane sulfonic acid co-treated with the compound co-treated with perfluorohexanesulfonic acid] results in increased expression of PLIN2 mRNA (PMID 38117326)
- [perfluorooctane sulfonic acid co-treated with the compound co-treated with perfluoro-n-nonanoic acid co-treated with perfluorohexanesulfonic acid] results in increased expression of PLIN2 mRNA (PMID 38117326)
- [the compound co-treated with perfluorooctane sulfonic acid co-treated with perfluorohexanesulfonic acid] results in increased expression of PMCH mRNA (PMID 38603627)
- [perfluorooctane sulfonic acid co-treated with the compound co-treated with perfluorohexanesulfonic acid] results in increased expression of POR mRNA (PMID 38117326)

Compound: perfluorooctanoic acid (MeSH C023036)
